MNXR187628: reaction in the MetaNetX namespace

Reaction: (E)-caffeyl aldehyde + Flavin + H2O = (E)-4-coumaraldehyde + Reduced flavin + O2
Not balanced or not checked.
Compounds:
- (E)-caffeyl aldehyde (MNXM4498; chebi:28323), C9H8O3, charge 0, SMILES O=C/C=C/C1=CC(O)=C(O)C=C1
- Flavin (MNXM729101; seedM:cpd11630), C12H9N4O2*, charge 0, SMILES [*]N1C2=CC(C)=C(C)C=C2N=C2C(=O)NC(=O)N=C21
- H2O (WATER; mnx:WATER), H2O, charge 0, SMILES [H]O[H]
- (E)-4-coumaraldehyde (MNXM4534; chebi:28353), C9H8O2, charge 0, SMILES O=C/C=C/C1=CC=C(O)C=C1
- Reduced flavin (MNXM728242; seedM:cpd21035), C12H11N4O2*, charge 0, SMILES [*]N1C2=CC(C)=C(C)C=C2NC2C(=O)NC(=O)N=C21
- O2 (MNXM735438; chebi:15379), O2, charge 0, SMILES O=O

The same reaction in each source database:
- ModelSEED rxn47775: O2 + p-Coumaraldehyde + Reduced flavin = H2O + H+ + Caffeyl aldehyde + Flavin
